Compound: Allamandin
KEGG compound C09766

[Properties]
Formula: C15H16O7
Exact mass: 308.0896
Mol weight: 308.28

[Classification]
Phytochemical compounds > Terpenoids > Monoterpenoids (C10) > Iridoids

[Cross-references]
CAS: 51820-82-7
PubChem: 11954
ChEBI: 2592
KNApSAcK: C00003069
J-GLOBAL: J244.406B
